A compound

Properties:
  Formula: C27H30O11
  Exact mass: 530.1788
  Mol weight: 530.52

Reactions:
  Curcumin + UDP-glucose <=> this compound + UDP (R08813, EC 2.4.1.-)
  this compound + UDP-glucose <=> Curcumin diglucoside + UDP (R08814, EC 2.4.1.-)

Pathways:
  Stilbenoid, diarylheptanoid and gingerol biosynthesis (map00945)
  Biosynthesis of secondary metabolites (map01110)

Classification:
  Lipids > PK  Polyketides > PK15 Phenolic lipids > PK1502 Alkyl catechols and derivatives
  Dietary phytochemicals [br08012.html] > Other phytochemicals

The compound described above: Curcumin monoglucoside
KEGG compound C17749

Cross-references:
  PubChem: 96024076
  ChEBI: 81314
  J-GLOBAL: J1.964.531B
